Catestatin attenuates endoplasmic reticulum induced cell apoptosis by activation type 2 muscarinic acetylcholine receptor in cardiac ischemia/reperfusion
Catestatin attenuates endoplasmic reticulum induced cell apoptosis by activation type 2 muscarinic acetylcholine receptor in cardiac ischemia/reperfusion. Feng Liao, et al. Sci Rep. 2015;5:16590. PMC4645123, Figure 8

CST acts as an endogenous M2 receptor agonist, activates M2 receptor and causes inhibition of adenylyl cyclase (AC) activity via the α subunit (αi) of Gi, thereby decreasing cAMP level while stimulating by isoproterenol or forskolin. During cardiac I/R, CST binds to M2 receptor and activates ERK1/2 and PI3 K/Akt signaling pathway to reduce ER-stress response and cell apoptosis.
